MNXR148459: GDPmannose:phosphomannan mannosephosphotransferase

Reaction: GMP (MNXM1101285) + Phosphomannan mannosephosphate (MNXM727653) = GDP-alpha-D-mannose (MNXM1104188) + Phosphomannan (MNXM740003)
Mass and charge balanced.
Compounds:
- GMP (MNXM1101285; chebi:58115), C10H12N5O8P, charge -2, SMILES NC1=NC2=C(N=CN2[C@@H]2O[C@H](COP(=O)([O-])[O-])[C@@H](O)[C@H]2O)C(=O)N1
- Phosphomannan mannosephosphate (MNXM727653; chebi:80659), C48H84O47P2, charge 0, SMILES O=P(O)(OC[C@H]1O[C@H](O[C@@H]2[C@H](O)[C@@H](O[C@@H]3[C@@H](O[C@@H]4[C@@H](OC[C@H]5O[C@H](OP(=O)(O)OC[C@H]6O[C@H](O)[C@@H](O)[C@@H](O)[C@@H]6O)[C@@H](O[C@H]6O[C@H](CO)[C@@H](O)[C@H](O)[C@@H]6O)[C@@H](O)[C@@H]5O)O[C@H](CO)[C@@H](O)[C@@H]4O)O[C@H](CO)[C@@H](O)[C@@H]3O)O[C@H](CO)[C@H]2O)[C@@H](O)[C@@H](O)[C@@H]1O)O[C@H]1O[C@H](CO)[C@@H](O)[C@H](O)[C@@H]1O
- GDP-alpha-D-mannose (MNXM1104188; chebi:57527), C16H23N5O16P2, charge -2, SMILES NC1=NC2=C(N=CN2[C@@H]2O[C@H](COP(=O)([O-])OP(=O)([O-])O[C@H]3O[C@H](CO)[C@@H](O)[C@H](O)[C@@H]3O)[C@@H](O)[C@H]2O)C(=O)N1
- Phosphomannan (MNXM740003; keggC:C02347), C42H73O39P, charge 0, SMILES O=P(O)(OC[C@H]1O[C@H](O)[C@@H](O)[C@@H](O)[C@@H]1O)O[C@H]1O[C@H](CO[C@H]2O[C@H](CO)[C@@H](O)[C@H](O)[C@@H]2O[C@H]2O[C@H](CO)[C@@H](O)[C@H](O)[C@@H]2O[C@H]2O[C@H](CO)[C@@H](O)[C@H](O[C@H]3O[C@H](CO)[C@@H](O)[C@H](O)[C@@H]3O)[C@@H]2O)[C@@H](O)[C@H](O)[C@@H]1O[C@H]1O[C@H](CO)[C@@H](O)[C@H](O)[C@@H]1O
EC numbers: 2.7.8.9 (phosphomannan mannosephosphotransferase)

The same reaction in each source database:
- KEGG R03924 (GDPmannose:phosphomannan mannosephosphotransferase): GDP-mannose + Phosphomannan <=> GMP + Phosphomannan mannosephosphate
